EC 2.7.2.3: phosphoglycerate kinase (BRENDA) (part 9 of 10)
Reaction: ATP + 3-phospho-D-glycerate = ADP + 3-phospho-D-glyceroyl phosphate

Li, Q.; Scholl, Z.N.; Marszalek, P.E. Unraveling the mechanical unfolding pathways of a multidomain protein phosphoglycerate kinase (2018), Biophys. J., 115, 46-58 .
Organisms: Escherichia coli, Saccharomyces cerevisiae
Protein: pgk (P0A799) [Escherichia coli]; PGK1 (P00560) [Saccharomyces cerevisiae]
Natural substrates and products: ATP + 3-phospho-D-glycerate -> ADP + 3-phospho-D-glyceroyl phosphate [Escherichia coli, Saccharomyces cerevisiae]
Subunits: monomer [Escherichia coli, Saccharomyces cerevisiae]
Cloning: expressed in Escherichia coli C41(DE3) pLysS cells [Escherichia coli, Saccharomyces cerevisiae]
Purification: Strep-Tactin Sepharose column chromatography [Escherichia coli, Saccharomyces cerevisiae]
Names used: PGK [Escherichia coli, Saccharomyces cerevisiae]

Villafraz, O.; Rondon-Mercado, R.; Caceres, A.J.; Concepcion, J.L.; Quinones, W. Molecular and biochemical characterization of natural and recombinant phosphoglycerate kinase B from Trypanosoma rangeli (2018), Exp. Parasitol., 187, 42-48 .
Organisms: Trypanosoma rangeli, Trypanosoma rangeli SC58
Protein: A0A061J5A1 [Trypanosoma rangeli, Trypanosoma rangeli SC58]
Natural substrates and products: ADP + 3-phospho-D-glyceroyl phosphate <=> ATP + 3-phospho-D-glycerate [Trypanosoma rangeli, Trypanosoma rangeli SC58]; ATP + 3-phospho-D-glycerate <=> ADP + 3-phospho-D-glyceroyl phosphate [Trypanosoma rangeli, Trypanosoma rangeli SC58]
Metals and ions: Mg2+ (2 mM used in assay conditions) [Trypanosoma rangeli]
KM: 0.13 mM for ATP (natural enzyme, at pH 7.6 and 25°C) [Trypanosoma rangeli]; 0.28 mM for 3-phospho-D-glycerate (natural enzyme, at pH 7.6 and 25°C) [Trypanosoma rangeli]; 0.5 mM for ATP (recombinant enzyme, at pH 7.6 and 25°C) [Trypanosoma rangeli]; 0.71 mM for 3-phospho-D-glycerate (recombinant enzyme, at pH 7.6 and 25°C) [Trypanosoma rangeli]
Localisation: cytosol [Trypanosoma rangeli]
Source tissue: epimastigote [Trypanosoma rangeli]
Subunits: monomer (1 * 44000, SDS-PAGE) [Trypanosoma rangeli]
pH optimum: 9 [Trypanosoma rangeli]
pH range: 8-10 (more than 70% activity between pH 8.0 and 10.0) [Trypanosoma rangeli]
Cloning: expressed in Escherichia coli Rosetta cells [Trypanosoma rangeli]
Purification: Q Sepharose chromatography (natural enzyme) or ammonium sulfate precipitation, HiPrep Q column chromatography and Superdex 200 gel filtration (recombinant enzyme) [Trypanosoma rangeli]
Names used: PGKB [Trypanosoma rangeli]; phosphoglycerate kinase B [Trypanosoma rangeli]; TRSC58_02767 [Trypanosoma rangeli]

Mandelman, D.; Ballut, L.; Wolff, D.A.; Feller, G.; Gerday, C.; Haser, R.; Aghajari, N. Structural determinants increasing flexibility confer cold adaptation in psychrophilic phosphoglycerate kinase (2019), Extremophiles, 23, 495-506 .
Organisms: Pseudomonas sp. TACII 18
Protein: pgk (Q9RBS3)
Natural substrates and products: ADP + 1,3-bisphosphoglycerate <=> ATP + 3-phosphoglycerate
Crystal structure: hanging drop vapor diffusion method, using 30% (w/v) polyethylene glycol 4000, 0.2 M MgCl2 and 0.1 M Tris-HCl at pH 8.4
Cloning: expressed in Escherichia coli BL21(DE3) cells
Purification: ammonium sulfate precipitation, Ni-NTA column chromatography and Superdex S200 gel filtration
Names used: PGK

Biswas, S.; Adhikari, A.; Mukherjee, A.; Das, S.; Adak, S. Regulation of Leishmania major PAS domain-containing phosphoglycerate kinase by cofactor Mg2+ ion at neutral pH (2020), FEBS J., 287, 5183-5195 .
Organisms: Leishmania major
Natural substrates and products: ADP + 1,3-bisphosphoglycerate <=> ATP + 3-phosphoglycerate; ATP + 3-phosphoglycerate <=> ADP + 1,3-bisphosphoglycerate
Metals and ions: Mg2+ (at pH 5.5, the catalytic activity of full-length enzyme is increased with increasing concentration of Mg2+); the activity of the enzyme is insensitive to Ca2+ ion
Inhibitors (-): ADP; ATP (very high concentrations of ATP (more than 1 mM) inhibit the enzyme activity); Mg2+ (at pH 7.5, the catalytic activity of full-length enzyme is decreased with increasing concentration of Mg2+); Mn2+ (Mn2+ ion inhibits the catalytic enzyme activity at pH 7.5); Mg2+ binding through PAS domain inhibits the enzyme activity at pH 7.5. This inhibition is withdrawn at pH 5.5
Ki: 0.1 mM for ATP (truncated enzyme, at pH 7.5 and 25°C); 0.26 mM for ATP (full-length enzyme, at pH 5.5 and 25°C); 0.44 mM for ATP (truncated enzyme, at pH 5.5 and 25°C); 1.3 mM for ATP (full-length enzyme, at pH 7.5 and 25°C)
IC50: 0.5 mM for ADP (full-length enzyme, at pH 7.5 and 25°C); 0.9 mM for ADP (truncated enzyme, at pH 7.5 and 25°C); 1.1 mM for ADP (full-length enzyme, at pH 5.5 and 25°C); 1.3 mM for ADP (truncated enzyme, at pH 5.5 and 25°C)
KM: 0.102 mM for ATP (mutant enzyme H71A, at pH 5.5 and 25°C); 0.118 mM for ATP (wild type enzyme, at pH 5.5 and 25°C); 0.122 mM for ATP (mutant enzyme H71A, at pH 7.5 and 25°C); 0.125 mM for ATP (mutant enzyme H89A, at pH 5.5 and 25°C); 0.128 mM for ATP (mutant enzyme H111A, at pH 5.5 and 25°C); 0.134 mM for ATP (mutant enzyme H57A, at pH 5.5 and 25°C); 0.139 mM for ATP (mutant enzyme H89A, at pH 7.5 and 25°C); 0.152 mM for ATP (wild type enzyme, at pH 7.5 and 25°C); 0.156 mM for ATP (mutant enzyme H57A, at pH 7.5 and 25°C); 0.163 mM for ATP (mutant enzyme H111A, at pH 7.5 and 25°C); 0.41 mM for ATP (truncated enzyme, at pH 5.5 and 25°C); 0.48 mM for 3-phosphoglycerate (mutant enzyme H111A, at pH 7.5 and 25°C); 0.49 mM for 3-phosphoglycerate (mutant enzyme H71A, at pH 7.5 and 25°C); 0.511 mM for 3-phosphoglycerate (mutant enzyme H57A, at pH 7.5 and 25°C); 0.517 mM for 3-phosphoglycerate (mutant enzyme H89A, at pH 7.5 and 25°C); 0.53 mM for 3-phosphoglycerate (wild type enzyme, at pH 7.5 and 25°C); 0.54 mM for ATP (full-length enzyme, at pH 7.5 and 25°C); 0.61 mM for 3-phosphoglycerate (mutant enzyme H57A, at pH 5.5 and 25°C); 0.63 mM for 3-phosphoglycerate (mutant enzyme H89A, at pH 5.5 and 25°C); 0.638 mM for 3-phosphoglycerate (mutant enzyme H111A, at pH 5.5 and 25°C); 0.661 mM for 3-phosphoglycerate (wild type enzyme, at pH 5.5 and 25°C); 0.68 mM for 3-phosphoglycerate (mutant enzyme H71A, at pH 5.5 and 25°C); 1 mM for ATP (full-length enzyme, at pH 5.5 and 25°C); 2 mM for ATP (truncated enzyme, at pH 7.5 and 25°C)
kcat: 1.28 s-1 for ATP (mutant enzyme H71A, at pH 7.5 and 25°C); 1.29 s-1 for 3-phosphoglycerate (mutant enzyme H111A, at pH 7.5 and 25°C); 1.3 s-1 for ATP (mutant enzyme H111A, at pH 7.5 and 25°C); 1.3 s-1 for 3-phosphoglycerate (mutant enzyme H71A, at pH 7.5 and 25°C); 1.35 s-1 for ATP (mutant enzyme H89A, at pH 7.5 and 25°C); 1.35 s-1 for 3-phosphoglycerate (mutant enzyme H89A, at pH 7.5 and 25°C); 1.37 s-1 for 3-phosphoglycerate (wild type enzyme, at pH 7.5 and 25°C); 1.4 s-1 for ATP (wild type enzyme, at pH 7.5 and 25°C); 3.2 s-1 for ATP (mutant enzyme H89A, at pH 5.5 and 25°C); 3.2 s-1 for 3-phosphoglycerate (mutant enzyme H71A, at pH 5.5 and 25°C); 3.2 s-1 for 3-phosphoglycerate (mutant enzyme H89A, at pH 5.5 and 25°C); 3.3 s-1 for ATP (mutant enzyme H71A, at pH 5.5 and 25°C); 3.5 s-1 for ATP (wild type enzyme, at pH 5.5 and 25°C); 3.6 s-1 for ATP (mutant enzyme H111A, at pH 5.5 and 25°C); 3.6 s-1 for 3-phosphoglycerate (mutant enzyme H57A, at pH 5.5 and 25°C); 3.7 s-1 for 3-phosphoglycerate (wild type enzyme, at pH 5.5 and 25°C); 3.8 s-1 for ATP (mutant enzyme H57A, at pH 5.5 and 25°C); 3.8 s-1 for 3-phosphoglycerate (mutant enzyme H111A, at pH 5.5 and 25°C); 4.4 s-1 for 3-phosphoglycerate (mutant enzyme H57A, at pH 7.5 and 25°C); 4.5 s-1 for ATP (mutant enzyme H57A, at pH 7.5 and 25°C)
Variants: H111A (the mutant shows similar characteristics with respect to the wild type protein); H57A (the mutation results in depression of the enzyme in the presence of Mg2+ at pH 7.5); H71A (the mutant shows similar characteristics with respect to the wild type protein); H89A (the mutant shows similar characteristics with respect to the wild type protein)
pH optimum: 5.5
Cloning: expressed in Escherichia coli BL21(DE3) cells
Purification: Ni-NTA column chromatography
Names used: PAS-PGK

Guo, W.; Gao, J.; Wang, H.J.; Su, R.Y.; Sun, C.Y.; Gao, S.H.; Liu, J.Z.; Chen, G.Y. Phosphoglycerate kinase is involved in carbohydrate utilization, extracellular polysaccharide biosynthesis, and cell motility of Xanthomonas axonopodis pv. glycines independent of Clp (2020), Front. Microbiol., 11, 91 .
Organisms: Xanthomonas citri pv. glycines, Xanthomonas citri pv. glycines NEAU001
Natural substrates and products: ADP + 3-phospho-D-glyceroyl phosphate <=> ATP + 3-phospho-D-glycerate [Xanthomonas citri pv. glycines, Xanthomonas citri pv. glycines NEAU001]; ATP + 3-phospho-D-glycerate <=> ADP + 3-phospho-D-glyceroyl phosphate [Xanthomonas citri pv. glycines, Xanthomonas citri pv. glycines NEAU001]
Function: malfunction (an enzyme-deficient mutant can grow in medium with glucose, galactose, fructose, mannose or sucrose, as the sole carbon source, cannot utilize pyruvate, and shows a reduction of extracellular polysaccharide biosynthesis, cell motility, and intracellular ATP. As a result, the virulence of the enzyme-deficient mutant is significantly compromised in host soybean) [Xanthomonas citri pv. glycines]; metabolism (the enzyme is involved in carbohydrate utilization, extracellular polysaccharide biosynthesis, and cell motility of Xanthomonas axonopodis pv. glycines independent of Crp-like protein) [Xanthomonas citri pv. glycines]
Names used: PGK [Xanthomonas citri pv. glycines]

Mikawa, T.; Shibata, E.; Shimada, M.; Ito, K.; Ito, T.; Kanda, H.; Takubo, K.; Lleonart, M.E.; Inagaki, N.; Yokode, M.; Kondoh, H. Phosphoglycerate mutase cooperates with Chk1 kinase to regulate glycolysis (2020), iScience, 23, 101306 .
Organisms: Mus musculus
Protein: Pgk1 (P09411)
Natural substrates and products: ATP + 3-phospho-D-glycerate -> ADP + 3-phospho-D-glyceroyl phosphate
Source tissue: heart; kidney; liver; lung; MEF cell; muscle; skin; white adipose tissue
Subunits: x * 48000, SDS-PAGE
Names used: PGK1; phosphoglycerate kinase 1

Jin, C.; Zhu, X.; Wu, H.; Wang, Y.; Hu, X. Perturbation of phosphoglycerate kinase 1 (PGK1) only marginally affects glycolysis in cancer cells (2020), J. Biol. Chem., 295, 6425-6446 .
Organisms: Homo sapiens, Saccharomyces cerevisiae
Protein: PGK1 (P00558) [Homo sapiens]
Natural substrates and products: ADP + 3-phospho-D-glyceroyl phosphate <=> ATP + 3-phospho-D-glycerate (the enzyme favors the forward reaction) [Saccharomyces cerevisiae, Homo sapiens]; ATP + 3-phospho-D-glycerate <=> ADP + 3-phospho-D-glyceroyl phosphate [Saccharomyces cerevisiae, Homo sapiens]
Metals and ions: Mg2+ (5 mM used in assay conditions) [Saccharomyces cerevisiae, Homo sapiens]
KM: 0.00438 mM for 3-phospho-D-glyceroyl phosphate (at pH 7.4, temperature not specified in the publication) [Saccharomyces cerevisiae]; 0.00686 mM for 3-phospho-D-glyceroyl phosphate (at pH 7.4, temperature not specified in the publication) [Homo sapiens]; 0.146 mM for 3-phospho-D-glycerate (at pH 7.4, temperature not specified in the publication) [Saccharomyces cerevisiae]; 0.186 mM for 3-phospho-D-glycerate (at pH 7.4, temperature not specified in the publication) [Homo sapiens]; 0.221 mM for ADP (at pH 7.4, temperature not specified in the publication) [Homo sapiens]; 0.27 mM for ADP (at pH 7.4, temperature not specified in the publication) [Saccharomyces cerevisiae]
Function: malfunction (perturbation of enzyme form PGK1 in cancer cells insignificantly affects the conversion of glucose to lactate in glycolysis. Enzyme knockdown does not significantly affect the glycolysis rate, moderately reduces serine consumption and de novo serine synthesis) [Homo sapiens]
Source tissue: A-549 cell [Homo sapiens]; cervical carcinoma cell [Homo sapiens]; colonic cancer cell [Homo sapiens]; gastric cancer cell [Homo sapiens]; HeLa cell [Homo sapiens]; liver cancer cell [Homo sapiens]; lung cancer cell [Homo sapiens]; MGC-803 cell [Homo sapiens]; RKO cell [Homo sapiens]; SK-HEP-1 cell [Homo sapiens]
Subunits: x * 40000, SDS-PAGE [Saccharomyces cerevisiae, Homo sapiens]
Names used: PGK1 [Saccharomyces cerevisiae, Homo sapiens]; phosphoglycerate kinase 1 [Saccharomyces cerevisiae, Homo sapiens]

Kouril, T.; Eicher, J.J.; Siebers, B.; Snoep, J.L. Phosphoglycerate kinase acts as a futile cycle at high temperature (2017), Microbiology, 163, 1604-1612 .
Organisms: Saccharolobus solfataricus, Saccharomyces cerevisiae
Natural substrates and products: ADP + 3-phospho-D-glyceroyl phosphate <=> ATP + 3-phospho-D-glycerate [Saccharomyces cerevisiae]; ADP + 3-phospho-D-glyceroyl phosphate <=> ATP + 3-phospho-D-glycerate (the reaction occurs at 70°C) [Saccharolobus solfataricus]; ATP + 3-phospho-D-glycerate <=> ADP + 3-phospho-D-glyceroyl phosphate [Saccharomyces cerevisiae]; ATP + 3-phospho-D-glycerate <=> ADP + 3-phospho-D-glyceroyl phosphate (the reaction occurs at 30°C) [Saccharolobus solfataricus]
Metals and ions: Mg2+ (20 mM used in assay conditions) [Saccharomyces cerevisiae, Saccharolobus solfataricus]
Inhibitors (-): ADP [Saccharolobus solfataricus]
Ki: 1.02 mM for ADP (at pH 7.0 and 70°C) [Saccharolobus solfataricus]
KM: 0.008 mM for 3-phospho-D-glyceroyl phosphate (at pH 7.0 and 70°C) [Saccharolobus solfataricus]; 0.37 mM for ADP (at pH 7.0 and 70°C) [Saccharolobus solfataricus]; 0.57 mM for 3-phospho-D-glycerate (at pH 7.0 and 30°C) [Saccharolobus solfataricus]; 9.31 mM for ATP (at pH 7.0 and 30°C) [Saccharolobus solfataricus]
Names used: PGK [Saccharomyces cerevisiae, Saccharolobus solfataricus]

Qian, X.; Li, X.; Cai, Q.; Zhang, C.; Yu, Q.; Jiang, Y.; Lee, J.H.; Hawke, D.; Wang, Y.; Xia, Y.; Zheng, Y.; Jiang, B.H.; Liu, D.X.; Jiang, T.; Lu, Z. Phosphoglycerate kinase 1 phosphorylates Beclin1 to induce autophagy (2017), Mol. Cell, 65, 917-931.e6 .
Organisms: Homo sapiens
Protein: PGK1 (P00558)
Natural substrates and products: ATP + 3-phospho-D-glycerate -> ADP + 3-phospho-D-glyceroyl phosphate; ATP + Beclin1 -> ADP + Ser30-phosphorylated Beclin1
Metals and ions: Mg2+ (5 mM used in assay conditions)
Function: physiological function (phosphoglycerate kinase 1 phosphorylates Beclin1 at Ser30 to enhance phosphatidylinositol 3-kinase VPS34 activity and to induce autophagy which is instrumental for brain tumor development)
Source tissue: glioblastoma cell; U-251MG cell; U-87MG cell
Names used: PGK1; phosphoglycerate kinase 1

Rojas-Pirela, M.; Andrade-Alviarez, D.; Rojas, V.; Kemmerling, U.; Caceres, A.J.; Michels, P.A.; Concepcion, J.L.; Quinones, W. Phosphoglycerate kinase structural aspects and functions, with special emphasis on the enzyme from Kinetoplastea (2020), Open Biology, 10, 200302 .
Organisms: Corynebacterium glutamicum, Geobacillus stearothermophilus, Leishmania mexicana mexicana, Oryctolagus cuniculus, Phaeodactylum tricornutum, Spinacia oleracea, Spirulina geitleri, Synechocystis sp. PCC 6803, Thermotoga maritima, Zymomonas mobilis, Entamoeba histolytica, Entamoeba histolytica HM-1:IMSS-A, Homo sapiens, Leishmania major, Pseudomonas sp. 'TAC II 18', Saccharomyces cerevisiae, Thermus thermophilus, Trypanosoma brucei brucei, Trypanosoma cruzi, Trypanosoma cruzi CL-Brener, Trypanosoma rangeli, Trypanosoma rangeli SC58
Protein: N9V9W5 [Entamoeba histolytica, Entamoeba histolytica HM-1:IMSS-A]; PGK1 (P00558) [Homo sapiens]; PGKB (Q27683) [Leishmania major]; pgk (Q9RBS3) [Pseudomonas sp. 'TAC II 18']; PGK1 (P00560) [Saccharomyces cerevisiae]; pgk (P09403) [Thermus thermophilus]; P07377, P07378 [Trypanosoma brucei brucei]; Tc00.1047053511419.50 (Q4D192), Tc00.1047053511419.40 (Q4D193) (Tc00.1047053511419.50 (Q4D192): isoform PGKA) [Trypanosoma cruzi, Trypanosoma cruzi CL-Brener]; A0A061J5A1, A0A061J9D5 [Trypanosoma rangeli, Trypanosoma rangeli SC58]
Natural substrates and products: ADP + 3-phospho-D-glyceroyl phosphate <=> ATP + 3-phospho-D-glycerate [Oryctolagus cuniculus, Geobacillus stearothermophilus, Spinacia oleracea, Corynebacterium glutamicum, Zymomonas mobilis, Leishmania mexicana mexicana, Thermotoga maritima, Phaeodactylum tricornutum, Synechocystis sp. PCC 6803, Spirulina geitleri, Homo sapiens, Saccharomyces cerevisiae, Leishmania major, Pseudomonas sp. 'TAC II 18', Thermus thermophilus, Entamoeba histolytica, Trypanosoma rangeli, Trypanosoma brucei brucei, Trypanosoma cruzi, Entamoeba histolytica HM-1:IMSS-A, Trypanosoma cruzi CL-Brener, Trypanosoma rangeli SC58]; ATP + 3-phospho-D-glycerate <=> ADP + 3-phospho-D-glyceroyl phosphate [Oryctolagus cuniculus, Geobacillus stearothermophilus, Spinacia oleracea, Corynebacterium glutamicum, Zymomonas mobilis, Leishmania mexicana mexicana, Thermotoga maritima, Phaeodactylum tricornutum, Synechocystis sp. PCC 6803, Spirulina geitleri, Homo sapiens, Saccharomyces cerevisiae, Leishmania major, Pseudomonas sp. 'TAC II 18', Thermus thermophilus, Entamoeba histolytica, Trypanosoma rangeli, Trypanosoma brucei brucei, Trypanosoma cruzi, Entamoeba histolytica HM-1:IMSS-A, Trypanosoma cruzi CL-Brener, Trypanosoma rangeli SC58]
Metals and ions: K+ (significantly increases the activity of the enzyme) [Corynebacterium glutamicum]; Mg2+ (required for activity) [Oryctolagus cuniculus, Geobacillus stearothermophilus, Spinacia oleracea, Corynebacterium glutamicum, Zymomonas mobilis, Leishmania mexicana mexicana, Thermotoga maritima, Phaeodactylum tricornutum, Synechocystis sp. PCC 6803, Spirulina geitleri, Homo sapiens, Saccharomyces cerevisiae, Leishmania major, Pseudomonas sp. 'TAC II 18', Thermus thermophilus, Entamoeba histolytica, Trypanosoma rangeli, Trypanosoma brucei brucei, Trypanosoma cruzi]; Na+ (significantly increases the activity of the enzyme) [Corynebacterium glutamicum]
Inhibitors (-): ADP [Corynebacterium glutamicum]; ATP (isoform PGKC is inhibited at concentrations higher than 0.23 mM ATP) [Trypanosoma cruzi]; Na+ (slight inhibition) [Thermus thermophilus]; NaCl (the enzyme is negatively affected by NaCl at concentrations above 150 mM; the enzyme is negatively affected by NaCl at concentrations above 150 mM) [Trypanosoma cruzi]; Zn2+ (strong inhibition) [Corynebacterium glutamicum]
Ki: 0.1 mM for ADP (pH and temperature not specified in the publication) [Corynebacterium glutamicum]; 0.27 mM for ATP (isoform PGKC, pH and temperature not specified in the publication) [Trypanosoma cruzi]; 0.45 mM for Zn2+ (pH and temperature not specified in the publication) [Corynebacterium glutamicum]
KM: 0.09 mM for ATP (wild type enzyme, isoform PGKB, pH and temperature not specified in the publication) [Trypanosoma cruzi]; 0.1 mM for ATP (wild type enzyme, isoform PGKC, pH and temperature not specified in the publication) [Trypanosoma cruzi]; 0.11 mM for ATP (pH and temperature not specified in the publication) [Corynebacterium glutamicum]; 0.118 mM for ATP (pH and temperature not specified in the publication) [Leishmania major]; 0.12 mM for ATP (isoform PGK-1, pH and temperature not specified in the publication) [Homo sapiens]; 0.13 mM for ATP (wild type enzyme, pH and temperature not specified in the publication) [Trypanosoma rangeli]; 0.13 mM for ATP (isoform PGKB, pH and temperature not specified in the publication) [Leishmania mexicana mexicana]; 0.16 mM for 3-phospho-D-glycerate (isoform PGK-2, pH and temperature not specified in the publication) [Homo sapiens]; 0.174 mM for 3-phospho-D-glycerate (wild type enzyme, isoform PGKA, pH and temperature not specified in the publication) [Trypanosoma cruzi]; 0.18 mM for 3-phospho-D-glycerate (pH and temperature not specified in the publication) [Synechocystis sp. PCC 6803]; 0.19 mM for ATP (pH and temperature not specified in the publication) [Synechocystis sp. PCC 6803]; 0.192 mM for 3-phospho-D-glycerate (wild type enzyme, isoform PGKC, pH and temperature not specified in the publication) [Trypanosoma cruzi]; 0.21 mM for ATP (wild type enzyme, pH and temperature not specified in the publication) [Pseudomonas sp. 'TAC II 18']; 0.217 mM for ATP (wild type enzyme, isoform PGKA, pH and temperature not specified in the publication) [Trypanosoma cruzi]; 0.22 mM for 3-phospho-D-glycerate (isoform PGK-1, pH and temperature not specified in the publication) [Homo sapiens]; 0.236 mM for ATP (recombinant enzyme, isoform PGKA, pH and temperature not specified in the publication) [Trypanosoma cruzi]; 0.24 mM for ATP (native enzyme, pH and temperature not specified in the publication) [Pseudomonas sp. 'TAC II 18']; 0.24 mM for ATP (isoform PGKB, pH and temperature not specified in the publication) [Leishmania mexicana mexicana]; 0.26 mM for 3-phospho-D-glycerate (pH and temperature not specified in the publication) [Corynebacterium glutamicum]; 0.28 mM for ATP (pH and temperature not specified in the publication) [Thermus thermophilus]; 0.28 mM for 3-phospho-D-glycerate (wild type enzyme, pH and temperature not specified in the publication) [Trypanosoma rangeli]; 0.28 mM for ATP (wild type enzyme, isoform PGKC, pH and temperature not specified in the publication) [Trypanosoma brucei brucei]; 0.29 mM for ATP (recombinant enzyme, isoform PGKC, pH and temperature not specified in the publication) [Trypanosoma brucei brucei]; 0.3 mM for ATP (pH and temperature not specified in the publication) [Spinacia oleracea]; 0.34 mM for ATP (isoform PGK-2, pH and temperature not specified in the publication) [Homo sapiens]; 0.38 mM for ATP (His-tagged recombinant enzyme, pH and temperature not specified in the publication) [Pseudomonas sp. 'TAC II 18']; 0.42 mM for ATP (pH and temperature not specified in the publication) [Oryctolagus cuniculus]; 0.46 mM for ATP (wild type enzyme, isoform PGKB, pH and temperature not specified in the publication) [Trypanosoma brucei brucei]; 0.48 mM for ATP (pH and temperature not specified in the publication) [Spirulina geitleri, Saccharomyces cerevisiae]; 0.48 mM for 3-phospho-D-glycerate (native enzyme, pH and temperature not specified in the publication) [Pseudomonas sp. 'TAC II 18']; 0.5 mM for ATP (recombinant enzyme, pH and temperature not specified in the publication) [Trypanosoma rangeli]; 0.53 mM for 3-phospho-D-glycerate (wild type enzyme, pH and temperature not specified in the publication) [Pseudomonas sp. 'TAC II 18']; 0.547 mM for 3-phospho-D-glycerate (recombinant enzyme, pH and temperature not specified in the publication) [Entamoeba histolytica]; 0.62 mM for 3-phospho-D-glycerate (wild type enzyme, isoform PGKB, pH and temperature not specified in the publication) [Trypanosoma cruzi]
KM: 0.661 mM for 3-phospho-D-glycerate (pH and temperature not specified in the publication) [Leishmania major]; 0.71 mM for 3-phospho-D-glycerate (recombinant enzyme, pH and temperature not specified in the publication) [Trypanosoma rangeli]; 0.85 mM for 3-phospho-D-glycerate (recombinant enzyme, isoform PGKA, pH and temperature not specified in the publication) [Trypanosoma cruzi]; 0.89 mM for ATP (pH and temperature not specified in the publication) [Phaeodactylum tricornutum]; 0.89 mM for 3-phospho-D-glycerate (His-tagged recombinant enzyme, pH and temperature not specified in the publication) [Pseudomonas sp. 'TAC II 18']; 1.1 mM for ATP (pH and temperature not specified in the publication) [Zymomonas mobilis]; 1.1 mM for 3-phospho-D-glycerate (pH and temperature not specified in the publication) [Spinacia oleracea]; 1.28 mM for 3-phospho-D-glycerate (pH and temperature not specified in the publication) [Saccharomyces cerevisiae]; 1.37 mM for 3-phospho-D-glycerate (pH and temperature not specified in the publication) [Oryctolagus cuniculus]; 1.439 mM for ATP (recombinant enzyme, pH and temperature not specified in the publication) [Entamoeba histolytica]; 1.45 mM for 3-phospho-D-glycerate (isoform PGKB, pH and temperature not specified in the publication) [Leishmania mexicana mexicana]; 1.5 mM for 3-phospho-D-glycerate (pH and temperature not specified in the publication) [Zymomonas mobilis, Spirulina geitleri]; 1.55 mM for 3-phospho-D-glycerate (pH and temperature not specified in the publication) [Phaeodactylum tricornutum]; 1.55 mM for 3-phospho-D-glycerate (wild type enzyme, isoform PGKC, pH and temperature not specified in the publication) [Trypanosoma brucei brucei]; 1.79 mM for 3-phospho-D-glycerate (pH and temperature not specified in the publication) [Thermus thermophilus]; 2.02 mM for 3-phospho-D-glycerate (recombinant enzyme, isoform PGKC, pH and temperature not specified in the publication) [Trypanosoma brucei brucei]; 2.04 mM for 3-phospho-D-glycerate (wild type enzyme, isoform PGKB, pH and temperature not specified in the publication) [Trypanosoma brucei brucei]; 2.2 mM for 3-phospho-D-glycerate (pH and temperature not specified in the publication) [Geobacillus stearothermophilus]; 2.75 mM for 3-phospho-D-glycerate (isoform PGKB, pH and temperature not specified in the publication) [Leishmania mexicana mexicana]; 2.9 mM for ATP (pH and temperature not specified in the publication) [Geobacillus stearothermophilus]; 5 mM for ATP (wild type enzyme, pH and temperature not specified in the publication) [Entamoeba histolytica]
Localisation: cytosol [Leishmania major, Entamoeba histolytica, Trypanosoma rangeli, Trypanosoma brucei brucei, Trypanosoma cruzi]; glycosome [Trypanosoma rangeli, Trypanosoma brucei brucei]; glycosome (isoform PGKA) [Trypanosoma cruzi]
Source tissue: skeletal muscle [Oryctolagus cuniculus]
Subunits: homodimer [Corynebacterium glutamicum]; monomer [Thermotoga maritima, Synechocystis sp. PCC 6803, Spirulina geitleri, Homo sapiens]; monomer (1 * 62000, SDS-PAGE) [Leishmania major]; monomer (1 * 45000, SDS-PAGE) [Phaeodactylum tricornutum]; monomer (1 * 47000, SDS-PAGE) [Oryctolagus cuniculus]; monomer (1 * 46000, SDS-PAGE) [Spinacia oleracea]; monomer (1 * 42000, SDS-PAGE) [Geobacillus stearothermophilus]; monomer (1 * 44000, SDS-PAGE) [Zymomonas mobilis, Trypanosoma rangeli]; monomer (1 * 40100, SDS-PAGE) [Pseudomonas sp. 'TAC II 18']; monomer (1 * 44600, calculated from amino acid sequence) [Thermus thermophilus]; monomer (1 * 45000, isoform PGKB, SDS-PAGE) [Trypanosoma brucei brucei]; monomer (1 * 47000, isoform PGKB, SDS-PAGE) [Leishmania mexicana mexicana, Trypanosoma cruzi]; monomer (1 * 47000, isoform PGKC, SDS-PAGE) [Trypanosoma brucei brucei]; monomer (1 * 47100, calculated from amino acid sequence) [Saccharomyces cerevisiae]; monomer (1 * 48000, isoform PGKC, SDS-PAGE) [Trypanosoma cruzi]; monomer (1 * 48400, SDS-PAGE) [Entamoeba histolytica]; monomer (1 * 53000, isoform PGKC, SDS-PAGE) [Leishmania mexicana mexicana]; monomer (1 * 56000, isoform PGKA, SDS-PAGE) [Trypanosoma cruzi]
Molecular weight: 44000 Da (gel filtration) [Trypanosoma rangeli]; 104000 Da (gel filtration) [Corynebacterium glutamicum]
pH optimum: 5.5 [Leishmania major]; 5.5 (isoform PGKB) [Trypanosoma cruzi]; 8 [Pseudomonas sp. 'TAC II 18']; 8 (isoform PGKA) [Trypanosoma cruzi]
pH range: 5-7 [Entamoeba histolytica]; 5.5-8.5 [Geobacillus stearothermophilus]; 6-9 (isoform PGKB) [Trypanosoma brucei brucei]; 6-8.5 [Thermus thermophilus]; 6-9.2 [Oryctolagus cuniculus, Saccharomyces cerevisiae]; 6.5-9.5 [Spinacia oleracea]; 7-7.4 [Corynebacterium glutamicum]; 8-10 [Trypanosoma rangeli]
pI: 4.3 (calculated from amino acid sequence) [Spinacia oleracea]; 4.8 (calculated from amino acid sequence) [Spirulina geitleri]; 4.9 (calculated from amino acid sequence) [Geobacillus stearothermophilus, Pseudomonas sp. 'TAC II 18']; 5 (calculated from amino acid sequence) [Thermus thermophilus]; 6.3 (isoform PGKB, calculated from amino acid sequence) [Trypanosoma brucei brucei]; 6.6 (isoform PGKB, calculated from amino acid sequence) [Trypanosoma cruzi]; 6.7 (calculated from amino acid sequence) [Entamoeba histolytica]; 7 (calculated from amino acid sequence) [Oryctolagus cuniculus]; 7 (isoform PGKA, calculated from amino acid sequence) [Trypanosoma cruzi]; 7.2 (calculated from amino acid sequence) [Saccharomyces cerevisiae]; 8.8 (calculated from amino acid sequence) [Leishmania major]; 9.3 (isoform PGKC, calculated from amino acid sequence) [Trypanosoma brucei brucei]
Thermal stability: 100 °C (the enzyme has a half-life of irreversible thermal inactivation of 2 h at 100°C) [Thermotoga maritima]
Names used: ATP:3-phospho-D-glycerate 1-phosphotransferase [Oryctolagus cuniculus, Geobacillus stearothermophilus, Spinacia oleracea, Corynebacterium glutamicum, Zymomonas mobilis, Leishmania mexicana mexicana, Thermotoga maritima, Phaeodactylum tricornutum, Synechocystis sp. PCC 6803, Spirulina geitleri, Homo sapiens, Saccharomyces cerevisiae, Leishmania major, Pseudomonas sp. 'TAC II 18', Thermus thermophilus, Entamoeba histolytica, Trypanosoma rangeli, Trypanosoma brucei brucei, Trypanosoma cruzi]; PAS-PGK [Leishmania major]; PGK [Oryctolagus cuniculus, Geobacillus stearothermophilus, Spinacia oleracea, Corynebacterium glutamicum, Zymomonas mobilis, Thermotoga maritima, Synechocystis sp. PCC 6803, Spirulina geitleri, Saccharomyces cerevisiae, Pseudomonas sp. 'TAC II 18', Thermus thermophilus, Entamoeba histolytica]; PGK-1 (isoform) [Homo sapiens]; PGK-2 (isoform) [Homo sapiens]; PGKA (isoform) [Trypanosoma cruzi]; PGKase-1 [Phaeodactylum tricornutum]; PGKB [Trypanosoma rangeli]; PGKB (isoform) [Leishmania mexicana mexicana, Trypanosoma brucei brucei, Trypanosoma cruzi]; PGKC (isoform) [Leishmania mexicana mexicana, Trypanosoma brucei brucei, Trypanosoma cruzi]

Li, R.; Qiu, Z.; Wang, X.; Gong, P.; Xu, Q.; Yu, Q.B.; Guan, Y. Pooled CRISPR/Cas9 reveals redundant roles of plastidial phosphoglycerate kinases in carbon fixation and metabolism (2019), Plant J., 98, 1078-1089 .
Organisms: Arabidopsis thaliana
Protein: At1g56190 (P50318), PGK1 (Q9LD57) (At1g56190 (P50318): ecotype Columbia; PGK1 (Q9LD57): ecotype Columbia)
Natural substrates and products: ATP + 3-phospho-D-glycerate <=> ADP + 3-phospho-D-glyceroyl phosphate
Function: malfunction (plants with single mutations in the plastidial enzyme gene pgkp1 are not significantly affected, whereas a pgkp1pgkp2 double mutation is lethal due to retarded carbon fixation. Mutants are albino due to a plastid-oriented galactoglycerolipid deficiency); malfunction (plants with single mutations in the plastidial enzyme gene pgkp2 are not significantly affected, whereas a pgkp1pgkp2 double mutation is lethal due to retarded carbon fixation. Mutants are albino due to a plastid-oriented galactoglycerolipid deficiency)
Localisation: plastid
Source tissue: leaf; root
Names used: PGK; pgkp1; pgkp2

Massange-Sanchez, J.A.; Casados-Vazquez, L.E.; Juarez-Colunga, S.; Sawers, R.J.H.; Tiessen, A. The phosphoglycerate kinase (PGK) gene family of maize (Zea mays var. B73) (2020), Plants (Basel), 9, 1639 .
Organisms: Zea mays
Protein: inbred line B73
Natural substrates and products: ADP + 3-phospho-D-glyceroyl phosphate <=> ATP + 3-phospho-D-glycerate; ATP + 3-phospho-D-glycerate <=> ADP + 3-phospho-D-glyceroyl phosphate
Metals and ions: Mg2+ (5 mM used in assay conditions)
Function: metabolism (cytosolic isoform Pgk3 is involved in glycolysis (ATP production) while isoforms Pgk1 and Pgk2 are specific for plastid photosynthesis (ATP consumption))
Localisation: chloroplast (isoforms Pgk1 and Pgk2); cytosol (isoform Pgk3); nucleus (isoform Pgk5); plastid (isoforms Pgk1 and Pgk2)
Source tissue: caryopsis; cob (predominant expression of isoform Pgk3); fruit peduncle; husk; internode; leaf (predominant expression of isoforms Pgk1 and Pgk2 in leaves); node; root (predominant expression of isoform Pgk3); stem
Post-translational modification: glycoprotein
Subunits: x * 42400, Pgk3, calculated from amino acid sequence; x * 42800, isoform Pgk1, calculated from amino acid sequence; x * 42900, Pgk2, calculated from amino acid sequence; x * 56400, isoform Pgk5, calculated from amino acid sequence
pI: 5 (isoforms Pgk1, Pgk2 and Pgk3, calculated from amino acid sequence); 6 (isoform Pgk5, calculated from amino acid sequence)
Names used: PGK; PGK1 (isoform); PGK2 (isoform); Pgk3 (isoform); Pgk5 (isoform)

Prasanth, K.R.; Chuang, C.; Nagy, P.D. Co-opting ATP-generating glycolytic enzyme PGK1 phosphoglycerate kinase facilitates the assembly of viral replicase complexes (2017), PLoS Pathog., 13, e1006689 .
Organisms: Nicotiana benthamiana
Protein: E5LLE7
Natural substrates and products: ADP + 3-phospho-D-glyceroyl phosphate <=> ATP + 3-phospho-D-glycerate; ATP + 3-phospho-D-glycerate <=> ADP + 3-phospho-D-glyceroyl phosphate
Function: metabolism (the enzyme acts as a pro-viral host factor. Tomato bushy stunt virus co-opts the glycolytic ATP-generating phosphoglycerate kinase 1 to facilitate the intracellular assembly of new viral replicase complexes)
Localisation: cytosol
Cloning: expressed in Saccharomyces cerevisiae
Names used: PGK1